iECNA114_1301: Exchange and demand reactions
Organism: Escherichia coli NA114
373 reactions.

Boundary reactions, extracellular space, leaves the system: Acetoacetate; Acetate; Acetaldehyde; N-Acetyl-D-galactosamine; N-Acetyl-D-galactosamine 1-phosphate; N-Acetyl-D-glucosamine; N-Acetyl-D-glucosamine 1-phosphate; N-Acetyl-D-mannosamine; N-Acetylmuramate; (R)-Propane-1,2-diol; N-Acetylneuraminate; 4-Amino-4-deoxy-L-arabinose modified core oligosaccharide lipid A; (S)-Propane-1,2-diol; O-Acetyl-L-serine; Adenine; Adenosine; Phosphoethanolamine KDO(2)-lipid (A); Enterochelin; 1,4-alpha-D-glucan; Ethanolamine; Ethanesulfonate; Adenosylcobalamin; Silver; Agmatine; Ethanol; D-Fructose 6-phosphate; Formaldehyde; Fe(III)dicitrate; Ferric 2,3-dihydroxybenzoylserine; Fe(III)hydroxamate; Fe(III)hydoxamate, unloaded; 2-Oxoglutarate; Beta-Alanine; D-Alanine; D-Alanyl-D-alanine; D-Allose; Allantoin; AMP; N-Acetyl-D-glucosamine(anhydrous)N-Acetylmuramic acid; L-Arabinose; Ferrichrome; Ferrichrome minus Fe(III); Fe-enterobactin; Arbutin; 1,5-Diaminopentane; Aerobactin minus Fe3; Aerobactin; Generic ferrioxamine-Fe-III; Ferroxamine minus Fe(3); 2',3'-Cyclic AMP; Formate; D-Fructose; L-Arginine; L-Ascorbate; L-Asparagine; Fructoselysine; 2',3'-Cyclic CMP; D-Fructuronate; L-Fucose; Fumarate; Fusidic acid; D-Glucose 1-phosphate; Sn-Glycero-3-phosphocholine; Biotin; Butyrate (n-C4:0); Butanesulfonate; Cobinamide; Sn-Glycero-3-phosphoethanolamine; Glycerophosphoglycerol; Sn-Glycero-3-phospho-1-inositol; 2',3'-Cyclic GMP; Cadmium; Cys Gly; Glycerophosphoserine; D-Glucose 6-phosphate; D-Galactose; Beta D-Galactose; Alpha-D-Galactose 1-phosphate; N,N'-diacetylchitobiose; Citrate; D-Galactarate; 2',3'-Cyclic UMP; D-Galactonate; L-Galactonate; Chloramphenicol; CMP; 2,3-diaminopropionate; Galactitol; D-Galacturonate; Core oligosaccharide lipid A; Core oligosaccharide lipid A diphosphate; Coprogen; D-Glucosamine; D-Glucosamine 6-phosphate; GDP; Coprogen unloaded (no Fe(III)); Meso-2,6-Diaminoheptanedioate; D-Gluconate; L-Carnitine; D-Carnitine; Cytosine; D-Glucarate; 2-Dehydro-3-deoxy-D-gluconate; D-Glucuronate; D-Glucuronate 1-phosphate; Cu+; Hydrogen cyanide; L-Glutamine; 3,4-Dihydroxyphenylacetaldehyde; Cyanate; D-Cysteine; L-Cysteine; L-Glutamate; Glycine; Cytidine; D-Glyceraldehyde; 3 AMP; Glycine betaine; Deoxyadenosine; DAMP; (R)-Glycerate; 3 CMP; Glycerol 2-phosphate; Decanoate (n-C10:0); DCMP; Deoxycytidine; Dodecanoate (n-C12:0); DGMP; Glycerol 3-phosphate; Glycolate; GMP; Deoxyguanosine; Guanosine; Guanosine 3 phosphate; Oxidized glutathione; Reduced glutathione; Dihydroxyacetone; DIMP C10H12N4O7P; Deoxyinosine; GTP; Guanine; Dimethyl sulfide; 3-hydroxycinnamic acid; Dimethyl sulfoxide; Dopamine; Hydrogen; 3-Hydroxypropanoate; Hydrogen peroxide; Doxorubicin; DTMP.

Boundary reactions, extracellular space, leaves the system: DUMP; 3-(3-hydroxy-phenyl)propionate; Deoxyuridine; Hydrogen sulfide; Hepta-acylated core oligosaccharide lipid A (E. coli); (enterobacterial common antigen)x4 core oligosaccharide lipid A; 3 UMP; Hepta-acylated KDO(2)-lipid (A); Hexadecanoate (n-C16:0); Hexadecenoate (n-C16:1); Mercury charged 2; L-Histidine; 4-Aminobutanoate; L-Homoserine; Hexanoate (n-C6:0); Hypoxanthine; 4-Hydroxyphenylacetaldehyde; IMP; 5-Dehydro-D-gluconate; Indole; L-Idonate; L-Isoleucine; Myo-Inositol; 5-Methylthio-D-ribose; Inosine; L-alanine-D-glutamate; KDO(2)-lipid IV(A); L-Rhamnose; L-alanine-D-glutamate-meso-2,6-diaminoheptanedioate; D-Sorbitol; D-Lactate; L-alanine-D-glutamate-meso-2,6-diaminoheptanedioate-D-alanine; D-Serine; L-Lactate; Lactose; L-Serine; Shikimate; L-Leucine; L-alanine-L-glutamate; KDO(2)-lipid (A); Cold adapted KDO(2)-lipid (A); Sulfur dioxide; Sulfite; Spermidine; Lipoate; L-Lysine; L-Lyxose; D-Malate; Succinate; Sucrose; Maltose; Sulfoacetate; D-tartrate; L-tartrate; Taurine; Thiocyanate; Thiamin; L-Threonine; L-Threonine O-3-phosphate; Maltohexaose; Maltopentaose; Maltotriose; Maltotetraose; D-Mannose; D-Mannose 6-phosphate; 2(alpha-D-Mannosyl)-D-glycerate; Melibiose; Methanol; Thymine; Thymidine; Trimethylamine; Trimethylamine N-oxide; Trehalose; D-Methionine; L-Methionine; L-methionine-R-sulfoxide; L-Tryptophan; Thiosulfate; Tetradecanoate (n-C14:0); Tetradecenoate (n-C14:1); L-Methionine Sulfoxide; Minocycline; Myo-Inositol hexakisphosphate; S-Methyl-L-methionine; Tetracycline; Tyramine; L-Tyrosine; Phosphotyrosine; D-Mannitol; Methanesulfonate; Nitrous oxide; UDP-N-acetyl-D-glucosamine; UDP-N-acetyl-D-galactosamine; Nicotinate; UDPglucose; UDPgalactose; UDP-D-glucuronate; UMP; NMN; Nitric oxide; Uracil; Urea; Uridine; L-Valine; Xanthine; Nitrite; Nitrate; Novobiocin; (O16 antigen)x4 core oligosaccharide lipid A; Superoxide anion; Octadecanoate (n-C18:0); Xanthosine 5'-phosphate; Xanthosine; D-Xylose; Octadecenoate (n-C18:1); L-Xylulose; Octanoate (n-C8:0); Ornithine; Orotate; Phenylacetaldehyde; Phenethylamine; L-Phenylalanine; Protoheme; (R)-Pantothenate; Propionate (n-C3:0); Propanal; Phenylpropanoate; Phosphonate; L-Proline; L-Prolinylglycine; Psicoselysine; O-Phospho-L-serine; Putrescine; Pyridoxamine; Pyridoxal; Pyridoxine; Quinate; Alpha-D-Ribose 5-phosphate; Rifampin; D-Ribose; L-gulonate; 4-Hydroxyphenylacetate; 4-Aminobenzoate; Deoxyribose; Ferrioxamine-B-fe; Salmochelin-S4-Fe-III; Ferrioxamine-B; D-Glycerate 2-phosphate; Tricarballylate; Trithionate.

Boundary reactions, extracellular space, leaves the system: 4-Hydroxy-L-threonine; Ferrioxamine-E-fe; Ferrioxamine-E; Ferrioxamine-G; Phosphoenolpyruvate; 2-3-dihydroxybenzoylserine trimer; Tetrathionate; Salmochelin-S4; D-Tagatose; Diacetyl C4H6O2; Formamide; Oxaloacetate; Salmochelin-S2-Fe-III; Membrane LPS mixture; L Cystine; Cellobiose; Salmochelin-SX; 2-3-dihydroxybenzoylserine trimer-Fe-III; 2-Aminoethylphosphonate; R R 2 3 Butanediol C4H10O2; 1,3-Propanediol; Ribitol; Raffinose; Isocitrate; O6 antigen x4 core oligosaccharide lipid A; Benzoate; D Arabinose; D-Arabitol; Iron; KO-KDO-LIPID A; O-antigen-x20-core-oligosaccharide-lipid-A; 3 Hydroxyphenylacetic acid; 4 Hydroxyphenylacetic acid; Residual-atoms-of-reaction-DMBZIDSYN; 3 Nitrotyramine; 6 Aminopenicillanic acid; Penicillin G; Phenylacetic acid; Salicin; D Galactosamine; Salmochelin-S2; N Ribosylnicotinamide; Aminoimidazole-riboside; 1-deoxy-D-xylulose; 3-Phospho-D-glycerate; Undecaprenyl diphosphate galactose-rhamnose-mannose-abequose; Ferrioxamine-G-fe; Undecaprenyl diphosphate galactose-rhamnose-mannose-abequose-acetyl.

Boundary reactions, extracellular space, both ways: Fe2+; Iron (Fe3+); Calcium; Cob(I)alamin; Chloride; CO2; Co2+; D-Glucose; Copper; H+; H2O; Potassium; Selenate; Selenite; Sulfate; Magnesium; Tungstate; Manganese; Molybdate; Sodium; Ammonium; Nickel; O2; Zinc; Phosphate.